# 4',5,6,7-Tetramethoxyflavanone
KEGG compound C15118
Also called: 2,3-Dihydro-2-(4-methoxyphenyl)-5,6,7-trimethoxy-4H-1-benzopyran-4-one

[Properties]
  Formula: C19H20O6
  Exact mass: 344.1260
  Mol weight: 344.36

[Classification]
  Lipids > PK  Polyketides > PK12 Flavonoids > PK1214 Flavanones
  Phytochemical compounds > Flavonoids > Flavonoids > Flavanones

[Cross-references]
  CAS: 2569-77-9
  PubChem: 17396115
  ChEBI: 79637
  LIPIDMAPS: LMPK12140620
  KNApSAcK: C00008234
  J-GLOBAL: J2.330.353A
